Ortholog: MFS transporter, DHA1 family, multidrug resistance protein B
KEGG ortholog K08152
Symbol: lmrP

## Functional classification
KEGG Orthology (KO) > Brite Hierarchies > Protein families: signaling and cellular processes > Transporters
Transporters > Major facilitator superfamily (MFS) > Drug transporters > Drug:H+ antiporter-1 (12 spanner) (DHA1) family

## Cross-references
COG: COG2814
TC: 2.A.1.2
